EC 1.11.2.1: unspecific peroxygenase

Other names: haloperoxidase-peroxygenase
Class: Oxidoreductases (EC 1.-.-.-) > Acting on a peroxide as acceptor (EC 1.11.-.-) > With H2O2 as acceptor, one oxygen atom of which is incorporated into the product (EC 1.11.2.-)
Reaction catalysed:
- RH + H2O2 = ROH + H2O
Comments:
- Enzymes of this type include glycoproteins secreted by agaric basidiomycetes.
- They catalyze the insertion of an oxygen atom from H2O2 into a wide variety of substrates, including aromatic rings such as naphthalene, toluene, phenanthrene, pyrene and p-nitrophenol, recalcitrant heterocycles such as pyridine, dibenzofuran, various ethers (resulting in O-dealkylation) and alkanes such as propane, hexane and cyclohexane.
- Reactions catalyzed include hydroxylation, epoxidation, N-oxidation, sulfooxidation, O- and N-dealkylation, bromination and one-electron oxidations.
- They have little or no activity toward chloride.
- Mechanistically, the catalytic cycle of unspecific (mono)-peroxygenases combines elements of the 'shunt' pathway of cytochrome P450s (a side activity that utilizes a peroxide in place of dioxygen and NAD[P]H) and the classic heme peroxidase cycle.
Cofactors recorded on its proteins: heme b (1)

Swiss-Prot proteins (1 in 1 organisms):
- Cyclocybe aegerita (Black poplar mushroom) (Agrocybe aegerita): APO1 (B9W4V6)
